mel-20 (WB:WBGene00003204)
GO-CAM causal activity model. Organism: Caenorhabditis elegans.

Annotated activities:
- WBGene00003204 acts causally upstream of or within embryo development ending in birth or egg hatching [mutant phenotype: PMID 3224814]